Type: chemical
Organism: Homo sapiens

Targets:
[this chemical] down-regulates AURKA by chemical inhibition. Other
[this chemical] down-regulates AURKB by chemical inhibition. Other

Regulator: ENMD-2076
Identifier: CID:16041424